Triacylglycerol (18:1(9Z)/18:1(11Z)/18:3(5Z,9Z,12Z)) (cpd30597) in ModelSEED biochemistry

Formed in:
- 1,2-Diacyl-sn-glycerol (1-(9Z)-octadecenoyl,2-(11Z)-octadecenoyl, 18:1(9Z)/18:1(11Z)) + pinolenyl-coa <=> CoA + Triacylglycerol (18:1(9Z)/18:1(11Z)/18:3(5Z,9Z,12Z)) (rxn34833)
Consumed in:
- H2O + Triacylglycerol (18:1(9Z)/18:1(11Z)/18:3(5Z,9Z,12Z)) <=> H+ + 1,2-Diacyl-sn-glycerol (1-(9Z)-octadecenoyl,2-(11Z)-octadecenoyl, 18:1(9Z)/18:1(11Z)) + pinolenic acid (18:3(5Z,9Z,12Z)) (rxn35127)